Pathway figure: Post-translational regulation of FOXK2
Paper: Emerging roles of FOXK2 in cancers and metabolic disorders. Xiaoke Xing, et al. Front Oncol. 2024;14(NA). PMC11089157, F4
Candidate Homo sapiens genes, from OCR of the figure and alias matching: ATM, FOXK2, MTOR, FOXO3, PIAS4, SIRT1, PRPS1, CAD

Caption: Post-translational regulation of FOXK2. Cisplatin-induced DNA damage and various other factors activate the protein ATM, triggering the phosphorylation of CHK2. Phosphorylated CHK2 further enhances the phosphorylation of FOXK2. However, phosphorylated FOXK2 binds to 14-3-3 proteins in the cytoplasm, preventing its translocation into the nucleus. As a result, the inhibition on ATGs is lifted, leading to tumor cell survival and drug resistance. In addition, insulin signaling, specifically via the PI3K/AKT/mTOR pathway, plays a role in inhibiting the phosphorylation of GSK3 on FOXK2. This inhibition facilitates the nuclear translocation of FOXK2, promoting the expression of insulin response genes involved in cell proliferation, mitochondrial biosynthesis, and fatty acid oxidation. FOXK2 is also regulated by SUMOylation. PIAS4 catalyzes the SUMOylation of FOXK2, which facilitates its entry into the nucleus, and promotes de novo nucleotide synthetic gene expression, such as PRPS1 and CAD. In the context of tumor proliferation and drug resistance, 5-FU inhibits the SUMOylation of FOXK2, reducing tumor cell proliferation and drug resistance. FOXK2 undergoes acetylation catalyzed by CBP, leading to its translocation to the cytoplasm. However, SIRT1 catalyzes the deacetylation reaction, enabling FOXK2 to bind more effectively to the target promoter region. This regulation of gene expression and modulation of mitotic catastrophe ultimately contribute to tumor proliferation and drug resistance. It’s worth noting that cisplatin can also promote the acetylation and translocation of FOXK2 into the cytoplasm, affecting its function
